Organism: Rothia mucilaginosa (strain DY-18) (Stomatococcus mucilaginosus)

Member: Pup--protein ligase, gene pafA (RMDY18_10370), UniProt D2NT93, EC 6.3.1.19
  ATP + [prokaryotic ubiquitin-like protein]-L-glutamate + [protein]-L-lysine = ADP + phosphate + N(6)-([prokaryotic ubiquitin-like protein]-gamma-L-glutamyl)-[protein]-L-lysine.
  Evidence for the pathway: by sequence model

Pathway: protein pupylation (protein modification) in Rothia mucilaginosa (strain DY-18) (Stomatococcus mucilaginosus).
